GAST: pathway-derived functional interactions
Reactome functional interaction network. Organism: Homo sapiens.

GAST is acted on by [catalysis, shared input] CYSLTR1, CYSLTR2.
GAST is acted on by [expression control] SP1.
GAST is functionally linked, without direction, to [same complex, shared input] CCKBR, GNA11, GNA14, GNA15, GNAQ, GNB1, GNG2.